Glycerophospholipid metabolism in Aliivibrio fischeri (strain ATCC 700601 / ES114) (Vibrio fischeri)

Class: Membrane lipid metabolism

Member: Glycerol-3-phosphate dehydrogenase [NAD(P)+], gene gpsA (VF_2348), UniProt Q5E2A3, EC 1.1.1.94
  dihydroxyacetone phosphate + NADH + H(+) => sn-glycerol 3-phosphate + NAD(+) [RHEA:11092]
  dihydroxyacetone phosphate + NADPH + H(+) => sn-glycerol 3-phosphate + NADP(+) [RHEA:11096]
  Location: Cytoplasm
  Function: Catalyzes the reduction of the glycolytic intermediate dihydroxyacetone phosphate (DHAP) to sn-glycerol 3-phosphate (G3P), the key precursor for phospholipid synthesis.
  Evidence for the pathway: by sequence model
